Text mining of the figure suggests these Homo sapiens genes: CGAS, C9orf72, VPS13C, NLRP3

Caption: Shared cGAS–STING amplification across PD, ALS, and HD. This schematic illustrates how disease-specific proteinopathies—α-synuclein aggregation in Parkinson’s disease, TDP-43 pathology and C9orf72 repeat expansion in ALS, and mutant huntingtin (mHTT) in Huntington’s disease—converge on DNA stress pathways. Common upstream triggers, including mitochondrial dysfunction, mtDNA leakage, and DNA damage, engage the cGAS–STING axis in the CNS. Activated cGAS–STING signaling promotes IFN/ISG responses and context-dependent inflammasome coupling (e.g., NLRP3/IL-1β), contributing to sustained neuroinflammation. Solid arrows indicate established mechanistic links, whereas dashed arrows denote context- or model-dependent associations. Together, the diagram positions cGAS–STING as a shared amplification node linking DNA stress to inflammatory signaling across neurodegenerative disorders. Created with BioRender.com
Paper: Mechanistic insights and therapeutic potential of targeting the cGAS–STING pathway in neurodegenerative diseases. Huilin Liu, et al. J Neuroinflammation. 2026;23(NA). PMC13317240, F5
Pathway figure: Shared cGAS–STING amplification across PD, ALS, and HD
